Caption: Metabolic pathway of the hydroxycinnamic acids, ferulic acid, p-coumaric acid and caffeic acid in A. niger. Pathways observed in A. niger are marked with black arrows. Unidentified pathways in A. niger are marked with dashed arrows. Boxes near an arrow represent identified enzymes catalyzing the reactions. Pathways that were not observed in A. niger but in other Aspergilli are marked with blue (A. flavus), green (A. japonicus) yellow (A. parasiticus), orange (A. fumigatus), cyan (A. luchuensis) and purple (A. brasilliensis) arrows. HMPKP-SCoA, 4-hydroxy-3-methoxyphenyl-β-hydroxypropionyl-CoA; HMPKP-SCoA, 4-hydroxy-3-methoxyphenyl-β-ketopropionic acid-CoA; 4HPKP-SCoA, 4-hydroxyphenyl-β-hydroxypropionyl-CoA; 4HPKP-SCoA, 4-hydroxyphenyl-β-ketopropionic acid-CoA; HHPKP-SCoA, 3,4-dihydroxyphenyl-β-hydroxypropionyl-CoA; HHPKP-SCoA, 3,4-dihydroxyphenyl-β-ketopropionic acid-CoA
Paper: An Updated Perspective on the Aromatic Metabolic Pathways of Plant-Derived Homocyclic Aromatic Compounds in Aspergillus niger. Ronnie J. M. Lubbers, et al. Microorganisms. 2025 Aug;13(8). PMC12388069, F1
Pathway figure: Metabolic pathway of the hydroxycinnamic acids, ferulic acid, p-coumaric acid and caffeic acid in A
